EC 2.7.7.56: tRNA nucleotidyltransferase (BRENDA)
MetaCyc pathways: tRNA processing

Cudny, H.; Deutscher, M.P. 3 Processing of tRNA precursors in ribonuclease-deficient Escherichia coli. Development and characterization of an in vitro processing system and evidence for a phosphate requirement (1988), J. Biol. Chem., 263, 1518-1523.
Organisms: Escherichia coli
Protein: strain deficient in 5 ribonucleases
Natural substrates and products: tRNAn+1 + phosphate <=> tRNA + a nucleoside diphosphate (brings about the final exonucleolytic trimming of the 3'-terminus of tRNA precursors in E. coli by phosphorolysis, producing a mature 3'-terminus on tRNA and nucleoside diphosphate)
Substrates and products: poly(A) + phosphate <=> ?; tRNAn+1 + phosphate <=> tRNA + a nucleoside diphosphate
Metals and ions: Co2+ (no effect); KCl (enzyme works optimally at 50 mM KCl, inhibition at 200 mM); Mg2+ (required); Mg2+ (optimal activity at 3 mM); Mn2+ (no effect); no effect: Cd2+
Inhibitors (-): KCl (enzyme works optimally at 50 mM KCl, inhibition at 200 mM)
pH optimum: 8-9
Temperature optimum: 37 °C (assay at)

Deutscher, M.P.; Marshall, G.T.; Cudney, H. RNase PH: an Escherichia coli phosphate-dependent nuclease distinct from polynucleotide phosphorylase (1988), Proc. Natl. Acad. Sci. USA, 85, 4710-4714.
Organisms: Escherichia coli
Natural substrates and products: tRNAn+1 + phosphate <=> tRNA + a nucleoside diphosphate (brings about the final exonucleolytic trimming of the 3'-terminus of tRNA precursors in E. coli by phosphorolysis, producing a mature 3'-terminus on tRNA and nucleoside diphosphate)
Substrates and products: poly(A) + phosphate <=> ? (phosphorolysis of poly(A) 15times more rapidly than of tRNA-C-C-A-Cn); tRNAn+1 + phosphate <=> tRNA + a nucleoside diphosphate (phosphorolysis of poly(A) 15times more rapidly than of tRNA-C-C-A-Cn); tRNAn+1 + phosphate <=> tRNA + a nucleoside diphosphate (tRNA-C-C-A-Cn)
Metals and ions: Mg2+ (required); Mg2+ (maximal at 3-10 mM)
Molecular weight: 45000-50000 Da (gel filtration)
pH optimum: 8
Temperature optimum: 37 °C (assay at)

Jensen, K.F.; Andersen, J.T.; Poulsen, P. Overexpression and rapid purification of the orfE/rph gene product, RNase PH of Escherichia coli (1992), J. Biol. Chem., 267, 17147-17152.
Organisms: Escherichia coli
Protein: gene rph, orfE
Natural substrates and products: tRNAn+1 + phosphate <=> tRNA + a nucleoside diphosphate (brings about the final exonucleolytic trimming of the 3'-terminus of tRNA precursors in E. coli by phosphorolysis, producing a mature 3'-terminus on tRNA and nucleoside diphosphate)
Substrates and products: poly(A) + phosphate <=> ?; tRNAn+1 + phosphate <=> tRNA + a nucleoside diphosphate (tRNA-C-C-A-Cn)
Specific activity: 0.14 µmol/min/mg (formation of CDP from tRNA-C-C-A-Cn); 1.6 µmol/min/mg (phosphorolytic cleavage of poly(A))
Subunits: native protein is composed of 2 or more subunits
Molecular weight: 120000 Da (sucrose density gradient centrifugation); 200000 Da (gel filtration)
Temperature optimum: 37 °C (assay at)
Cloning: gene rph, overexpression in strain NF1815
Purification: recombinant from overproducing strain NF1815

Kelly, K.O.; Deutscher, M.P. Characterization of Escherichia coli RNase PH (1992), J. Biol. Chem., 267, 17153-17158.
Organisms: Escherichia coli
Protein: gene rph, orfE
Natural substrates and products: tRNAn+1 + phosphate <=> tRNA + a nucleoside diphosphate (role in tRNA processing and RNA degradation)
Substrates and products: poly(A) + phosphate <=> ?; tRNA-C-C-A-C2 + phosphate -> ?; tRNA-C-C-A-C3 + phosphate -> ?; tRNAn+1 + phosphate <=> tRNA + a nucleoside diphosphate (substrate specificity); tRNAn+1 + phosphate <=> tRNA + a nucleoside diphosphate (dependent on phosphate)
Metals and ions: Co2+ (30% of the activity with Mg2+, 2 mM somewhat more effective than 5 mM); KCl (50-75 mM stimulates 2fold); Mg2+ (maximal at 5-10 mM); Mn2+ (40% of the activity with Mg2+, 2 mM somewhat more effective than 5 mM); no effect: Zn2+
Inhibitors (-): EDTA; N-ethylmaleimide; p-hydroxymercuribenzoate; Zn2+
KM: 0.001 mM for tRNA-C-C-A-C2 (pH 8.0, 37°C); 0.001 mM for tRNA-C-C-A-C3 (pH 8.0, 37°C); 2 mM for phosphate (with tRNA-C-C-A-C2 or tRNA-C-C-A-C3, pH 8.0, 37°C)
Molecular weight: 45000-50000 Da (gel filtration)
pH optimum: 8-9
Temperature optimum: 37 °C (assay at)
Thermal stability: 45 °C (10 min, fairly stable up to); 55 °C (10 min, about 50% loss of activity); 65 °C (10 min, complete inactivation)

Ost, K.A.; Deutscher, M.P. RNase PH catalyzes a synthetic reaction, the addition of nucleotides to the 3 end of RNA (1990), Biochimie, 72, 813-818.
Organisms: Escherichia coli
Natural substrates and products: tRNAn+1 + phosphate => tRNA + a nucleoside diphosphate (reverse reaction is synthetic); tRNAn+1 + phosphate => tRNA + a nucleoside diphosphate (implicated in the 3'-processing of tRNA precursors)
Substrates and products: tRNAn+1 + phosphate <=> tRNA + a nucleoside diphosphate (dependent on phosphate; product: enzyme can utilize all dinucleotides as substrates for the reverse reaction)
Inhibitors (-): no inhibition by diphosphate; phosphate (inhibition of the reverse raection)

Symmons, M.F.; Williams, M.G.; Luisi, B.F.; Jones, G.H.; Carpousis, A.J. Running rings around RNA: a superfamily of phosphate-dependent RNases (2002), Trends Biochem. Sci., 27, 11-18.
Organisms: Escherichia coli, Saccharomyces cerevisiae, Streptomyces coelicolor
Natural substrates and products: tRNAn+1 + phosphate <=> tRNA + a nucleoside diphosphate (implicated in the 3'-processing of tRNA precursors) [Escherichia coli, Saccharomyces cerevisiae]
Substrates and products: tRNAn+1 + phosphate <=> tRNA + a nucleoside diphosphate [Escherichia coli]; tRNAn+1 + phosphate -> tRNA + a nucleoside diphosphate [Saccharomyces cerevisiae, Streptomyces coelicolor]
Subunits: structure elements of RNase pH-like proteins [Escherichia coli, Saccharomyces cerevisiae, Streptomyces coelicolor]

Choi, J.M.; Park, E.Y.; Kim, J.H.; Chang, S.K.; Cho, Y. Probing the functional importance of the hexameric ring structure of RNase PH (2004), J. Biol. Chem., 279, 755-764.
Organisms: Pseudomonas aeruginosa
Protein: recombinant enzyme
Natural substrates and products: tRNAn+1 + phosphate -> tRNAn + a nucleoside diphosphate (catalyzes the removal of nucleotides at the 3' end of the tRNA precursor, leading to the release of nucleoside diphosphate, and generates the CCA end during the maturation process)
Variants: R127A (mutation has no influence on the structure); R69S (mutation has no influence on the structure); R69S/R77S (mutation leads to the dissociation of RNase PH hexamer into dimers without perturbing the overall monomeric structure); R74S (mutation leads to the dissociation of RNase PH hexamer into dimers without perturbing the overall monomeric structure); R74S/R77S (mutation leads to the dissociation of RNase PH hexamer into dimers without perturbing the overall monomeric structure); R77S (mutation has no influence on the structure)
Subunits: the 1.9 A crystal structures of the apo and the phosphate-bound forms of RNase PH from reveal a monomeric RNase PH with an alpha/beta-fold tightly associated into a hexameric ring structure in the form of a trimer of dimers
Thermal stability: 45 °C (Tm-value for mutant enzymes R69S/R77S, R74S/R77S and R74S); 52 °C (Tm-value for wild-type enzyme and mutant enzyme R127A)
Crystal structure: hanging-drop vapor diffusion method. The 1.9 A crystal structures of the apo and the phosphate-bound forms of RNase PH from reveal a monomeric RNase PH with an alpha/beta-fold tightly associated into a hexameric ring structure in the form of a trimer of dimers
Purification: recombinant enzyme

Wen, T.; Oussenko, I.A.; Pellegrini, O.; Bechhofer, D.H.; Condon, C. Ribonuclease PH plays a major role in the exonucleolytic maturation of CCA-containing tRNA precursors in Bacillus subtilis (2005), Nucleic Acids Res., 33, 3636-3643.
Organisms: Bacillus subtilis
Protein: recombinant
Natural substrates and products: tRNAn+1 + phosphate -> tRNAn + a nucleoside diphosphate (plays a major role in the exonucleolytic maturation of CCA-containing tRNA precursors, degradation of the last few nucleotides before the acceptor stem)
Substrates and products: tRNAn+1 + phosphate -> tRNAn + a nucleoside diphosphate
Inhibitors (-): the enzyme appears to be sensitive to the CCA motif and is surprisingly slow to remove the last nucleotide to generate the functional tRNA
Purification: recombinant
Names used: RNase PH

Harlow, L.S.; Kadziola, A.; Jensen, K.F.; Larsen, S. Crystal structure of the phosphorolytic exoribonuclease RNase PH from Bacillus subtilis and implications for its quaternary structure and tRNA binding (2004), Protein Sci., 13, 668-677.
Organisms: Bacillus subtilis
Protein: recombinant
Natural substrates and products: tRNAn+1 + phosphate -> tRNAn + a nucleoside diphosphate (involved in the maturation of tRNA precursors and especially important for removal of nucleotide residues near the CCA acceptor end of the mature tRNAs)
Substrates and products: tRNAn+1 + phosphate -> tRNAn + a nucleoside diphosphate
Variants: R68Q-R73Q-R76Q (triple mutant RNase PH crystallize as a dimer, compared to wild-type enzyme that crystallizes as a hexamer)
Crystal structure: sitting drop vapour diffusion method, wild-type and triple mutant R68Q-R73Q-R76Q RNase PH crystallized and the structures determined by X-ray diffraction to medium resolution. Wild-type and triple mutant RNase PH crystallize as a hexamer and dimer, respectively
Purification: recombinant
Names used: RNase PH

Bralley, P.; Gust, B.; Chang, S.; Chater, K.F.; Jones, G.H. RNA 3-tail synthesis in Streptomyces: in vitro and in vivo activities of RNase PH, the SCO3896 gene product and polynucleotide phosphorylase (2006), Microbiology, 152, 627-636.
Organisms: Streptomyces coelicolor, Streptomyces coelicolor M145
Substrates and products: tRNAn+1 + phosphate -> tRNAn + a nucleoside diphosphate [Streptomyces coelicolor, Streptomyces coelicolor M145]
Molecular weight: 26400 Da (SDS-PAGE) [Streptomyces coelicolor]
Cloning: expressed in Escherichia coli strain BL21(DE3)pLysS [Streptomyces coelicolor]
Purification: Talon column chromatography and Source Q column chromatography [Streptomyces coelicolor]
Names used: RNase PH [Streptomyces coelicolor]

Anderson, J.R.; Mukherjee, D.; Muthukumaraswamy, K.; Moraes, K.C.; Wilusz, C.J.; Wilusz, J. Sequence-specific RNA binding mediated by the RNase PH domain of components of the exosome (2006), RNA, 12, 1810-1816.
Organisms: Homo sapiens
Substrates and products: tRNAn+1 + phosphate -> tRNAn + a nucleoside diphosphate
Cloning: expressed in Escherichia coli strains BL21(DE3) and HB101
Purification: glutathione agarose bead chromatography and His-bind resin chromatography
Names used: RNase PH (domain of PM-Scl-75)

BRENDA reference 693409
Organisms: Arabidopsis thaliana
Protein: full-length protein with translational start at ATG1 (Met1) and two splice variants with translational start at ATG2 (Met6) and ATG3 (Met69)
Localisation: cytosol (localisation of isoform with translational start at ATG3 (Met69), lacking N-terminal 68 residues); mitochondrion (partial localisation of full-length protein and isoform with translational start at ATG2 (Met6), targeting dependent not only on N-terminal 68 amino acids); plastid (partial localisation of full-length protein and isoform with translational start at ATG2 (Met6), targeting dependent not only on N-terminal 68 amino acids)
Variants: M6L (exclusively localised to mitochondria)
Cloning: from total RNA into pBluescript II KS+ for sequencing, in pAS2 for subcloning, in pBIN35S35SEmGFP for transformation of tobacco protoplasts and expression as GFP fusion protein, in p426 for generation of three isoforms with alternative ATG start codons ATG1 (Met1), ATG2 (Met6), ATG3 (Met69)
Names used: At1g22660; tRNA nucleotidyltransferase (At1g22660, TAIR gene data bank)

Ng, C.L.; Waterman, D.G.; Antson, A.A.; Ortiz-Lombardia, M. Structure of the Methanothermobacter thermautotrophicus exosome RNase PH ring (2010), Acta Crystallogr. Sect. D, 66, 522-528.
Organisms: Methanothermobacter thermautotrophicus
Protein: genes mth682 and mth683
Substrates and products: the reaction proceeds via strongly bound phosphate ions in the phosphorolytic active sites of mthRrp41 protein
Function: the core of the exosome is a versatile multisubunit RNA processing enzyme found in archaea and eukaryotes, which includes a ring of six RNase PH subunits, all six RNase PH monomers are catalytically active in the homohexameric RNase PH. Modeling of the Mth exosome RNase PH ring, overview
Localisation: cytosol; exosome (the core of the exosome is a versatile multisubunit RNA processing enzyme found in archaea and eukaryotes, which includes a ring of six RNase PH subunits)
Subunits: hexamer (multisubunit RNA processing enzyme including a ring of six RNase PH subunits)
Crystal structure: purified recombinant mthRrp41-mthRrp42 protein complex, hanging-drop vapour diffusion, 0.001 ml of protein in 25 mM Tris pH 7.5, 0.15 M NaCl, mixed with 0.001 ml of reservoir solution containing 5% 2-propanol, 20% PEG 3350, and 0.1 M succinic acid pH 7.0, X-ray diffraction structure determination and analysis at 2.65 A resolution
Cloning: genes mth682 and mth683 encode the mthRrp41-mthRrp42 protein complex, cloning and recombinant expression of the His-tagged protein complex in Escherichia coli strain E2566
Purification: recombinant His-tagged mthRrp41-mthRrp42 protein complex from Escherichi coli strain E2566 by nickel affinity chromatography and ultrafiltration
Names used: RNase PH; RNase PH ring

Jain, C. Novel role for RNase PH in the degradation of structured RNA (2012), J. Bacteriol., 194, 3883-3890.
Organisms: Escherichia coli, Escherichia coli MG1655
Natural substrates and products: tRNAn+1 + phosphate -> tRNAn + a nucleoside diphosphate (the enzyme is a 3' to 5' RNase. The enzyme digests through RNA duplexes of moderate stability) [Escherichia coli, Escherichia coli MG1655]
Substrates and products: tRNAn+1 + phosphate -> tRNAn + a nucleoside diphosphate (the enzyme is a 3' to 5' RNase. RNase PH uses phosphate as a nucleophile to catalyze RNA cleavage) [Escherichia coli, Escherichia coli MG1655]
Metals and ions: Mg2+ (required) [Escherichia coli]
Function: malfunction (absence of RNase PH and polynucleotide phosphorylase, EC 2.7.7.8, causes growth defects. Absence of both enzymes results in the appearance and accumulation of novel mRNA degradation fragments, which are also observed in strains containing mutations in RNase R and PNPase, enzymes whose collective absence is known to cause an accumulation of structured RNA fragments. Single or double deletion of either pnp or rph had a moderate effect on the rpsO, trxA, or lpp mRNAs) [Escherichia coli]; physiological function (role for RNase PH in the degradation of structured RNA, overview) [Escherichia coli]
pH optimum: 7 (assay at) [Escherichia coli]
Temperature optimum: 37 °C (assay at) [Escherichia coli]
Names used: RNase PH [Escherichia coli]

Basturea, G.N.; Zundel, M.A.; Deutscher, M.P. Degradation of ribosomal RNA during starvation: comparison to quality control during steady-state growth and a role for RNase PH (2011), RNA, 17, 338-345.
Organisms: Escherichia coli, Escherichia coli MG1655
Natural substrates and products: for 16S rRNA degradation during glucose starvation, leading to slow cell growth, begins with shortening of its 3' end in a reaction catalyzed by RNase PH [Escherichia coli, Escherichia coli MG1655]; tRNAn+1 + phosphate -> tRNAn + a nucleoside diphosphate (degradation of 16S rRNA substrate 3' end) [Escherichia coli, Escherichia coli MG1655]
Substrates and products: tRNAn+1 + phosphate -> tRNAn + a nucleoside diphosphate (16S rRNA substrate) [Escherichia coli, Escherichia coli MG1655]
Function: malfunction (in the absence of RNase PH, there is no 3' end trimming of 16S rRNA and no accumulation of rRNA fragments, and total RNA degradation is greatly reduced. In contrast, the degradation pattern in quality control remains unchanged when RNase PH is absent) [Escherichia coli]; metabolism (RNase PH is involved in the starvation rRNA degradative pathway) [Escherichia coli]; physiological function (the enzym eis required for the pathway of ribosomal RNA degradation during glucose starvation, not for the pathway of ribosomal RNA degradation in quality control during steady-state growth) [Escherichia coli]
Names used: RNase PH [Escherichia coli]

Cameron, T.A.; De Lay, N.R. The phosphorolytic exoribonucleases polynucleotide phosphorylase and RNase PH stabilize sRNAs and facilitate regulation of their mRNA targets (2016), J. Bacteriol., 198, 3309-3317 .
Organisms: Escherichia coli
Protein: rph (P0CG19)
Function: physiological function (polynucleotide phosphorylase and RNase PH interact to support sRNA stability, activity, and base pairing in exponential and stationary growth conditions. They facilitate the stability and regulatory function of the sRNAs RyhB, CyaR, and MicA during exponential growth. Polynucleotide phosphorylase may contribute to pairing between RyhB and its mRNA targets. During stationary growth, each sRNA responds differently to the absence or presence of PNPase and RNase PH. Polynucleotide phosphorylase and RNase PH stabilize only Hfq-bound sRNAs)

Bowden, K.; Wiese, N.; Perwez, T.; Mohanty, B.; Kushner, S. The rph-1-encoded truncated RNase PH protein inhibits RNase P maturation of pre-tRNAs with short leader sequences in the absence of RppH (2017), J. Bacteriol., 199, e00301 .
Organisms: Escherichia coli
Protein: rph (P0CG19) (naturally acquired truncated inactive ribonuclease PH variant)
Function: physiological function (laboratory strains MG1655 and W3110 have naturally acquired the Rph-1 allele, encoding a truncated catalytically inactive RNase PH protein. Rph-1 protein inhibits RNase P-mediated 5'-end maturation of primary pre-tRNAs with leaders of less than 5 nucleotides in the absence of RppH, an RNA diphosphohydrolase. RppH is not required for 5'-end maturation of endonucleolytically generated pre-tRNAs in the Rph-1 strain and for any tRNAs in Rph mutant or Rp+x03 strains)
Names used: Rph-1

Sulthana, S.; Quesada, E.; Deutscher, M.P. RNase II regulates RNase PH and is essential for cell survival during starvation and stationary phase (2017), RNA, 23, 1456-1464 .
Organisms: Escherichia coli
Protein: rph (P0CG19)
Function: physiological function (during ribosome degradation in starving cells, RNase II regulates the amount of RNase PH present, via RNase PH stability. RNase PH normally decreases as much as 90% during starvation, in the absence of RNase II the amount of RNase PH remains relatively unchanged. In the presence of RNase II, nutrient deprivation leads to a dramatic reduction in the amount of RNase PH, thereby limiting the extent of rRNA degradation and ensuring cell survival. In the absence of RNase II, RNase PH levels remain high, leading to excessive ribosome loss and ultimately to cell death)